mmu-miR-322-5p
Mus musculus, miRTarBase

Content: experimentally tested microRNA to target interactions; genes are those of the organism named

Repressed targets with strong evidence (2):
- Arl2 (ADP-ribosylation factor-like 2): Luciferase reporter assay, qRT-PCR, Western blot (site AACCCCACCAUGACCUGCUGCUG, AACCCCACCAUGACCUGCUGCUGCUAU); PMID 20007690
- Tob2 (transducer of ERBB2, 2): Luciferase reporter assay, Microarray, qRT-PCR, Western blot; PMID 23564456

Weak evidence from HITS-CLIP, PMID 19536157 (2):
- Bicd1 (BICD cargo adaptor 1)
- Irgq (immunity-related GTPase family, Q)

Weak evidence from HITS-CLIP, PMID 21258322 (15):
Lpcat2b, Bri3bp, Nucleolin, Pacsin2, Armcx6, Klc1, Tacc1, Dhdh, Fbxo21, Bcl11b, Trim2, Idua, Mapkap1, Fgd4, Tifab

Weak evidence from HITS-CLIP, PMID 23597149 (6):
- Ddx19b (DEAD box helicase 19b)
- Sorcs2 (sortilin-related VPS10 domain containing receptor 2)
- Angel1 (angel homolog 1)
- Pomk (protein-O-mannose kinase)
- Spsb4 (splA/ryanodine receptor domain and SOCS box containing 4)
- Itgav (integrin alpha V)

Weak evidence from HITS-CLIP, PMID 25083871 (3):
Erlin2, Rnf168, Creb5
